Air Pollutants (part 10 of 72)
Homo sapiens, Comparative Toxicogenomics Database, MeSH D000393

- [Air Pollutants results in increased abundance of [Acrolein co-treated with methacrylaldehyde co-treated with alpha-pinene co-treated with Ozone]] which results in increased oxidation of CCNB1 mRNA (PMID 32699268)
- [Air Pollutants results in increased abundance of Particulate Matter] which results in decreased expression of CCNB1 mRNA (PMID 37586242, 38156290)
- [Air Pollutants results in increased abundance of [Acrolein co-treated with methacrylaldehyde co-treated with alpha-pinene co-treated with Ozone]] which results in increased oxidation of CCNB1IP1 mRNA (PMID 32699268)
- [Air Pollutants results in increased abundance of Particulate Matter analog] which results in increased expression of CCNB1IP1 mRNA (PMID 38156290)
- [Air Pollutants results in increased abundance of Particulate Matter] which results in increased expression of CCNB1IP1 mRNA (PMID 38156290)
- [Air Pollutants results in increased abundance of Particulate Matter] which results in decreased expression of CCNB2 mRNA (PMID 38156290)
- [Air Pollutants results in increased abundance of Ozone] which results in increased expression of CCND1 mRNA (PMID 22196529)
- [Air Pollutants results in increased abundance of Particulate Matter analog] which results in decreased expression of CCND1 mRNA (PMID 38156290)
- [Air Pollutants results in increased abundance of Particulate Matter] which results in decreased expression of CCND1 mRNA (PMID 38156290)
- [Smoke results in increased abundance of Air Pollutants] which results in decreased expression of CCND1 mRNA (PMID 38245732)
- [Air Pollutants results in increased abundance of Particulate Matter analog] which results in decreased expression of CCND2 mRNA (PMID 38156290)
- [Air Pollutants results in increased abundance of Particulate Matter] which results in decreased expression of CCND2 mRNA (PMID 38156290)
- [Air Pollutants results in increased abundance of Particulate Matter] which results in increased expression of CCND2 mRNA (PMID 37586242)
- [Smoke results in increased abundance of Air Pollutants] which results in decreased expression of CCND2 mRNA (PMID 38245732)
- [Air Pollutants results in increased abundance of Particulate Matter] which results in decreased expression of CCNDBP1 mRNA (PMID 37586242)
- [Air Pollutants results in increased abundance of Particulate Matter] which results in decreased expression of CCNE2 mRNA (PMID 37586242)
- [[Coal results in increased abundance of Smoke] which results in increased abundance of Air Pollutants] which results in decreased expression of CCNE2 mRNA (PMID 26468118)
- [Air Pollutants results in increased abundance of Particulate Matter] which results in decreased expression of CCNF mRNA (PMID 38156290)
- [Air Pollutants results in increased abundance of [Acrolein co-treated with methacrylaldehyde co-treated with alpha-pinene co-treated with Ozone]] which results in increased oxidation of CCNG1 mRNA (PMID 32699268)
- [Air Pollutants results in increased abundance of Ozone] which affects the expression of CCNG1 mRNA (PMID 35430440)
- [Air Pollutants results in increased abundance of Particulate Matter] which results in decreased expression of CCNG1 mRNA (PMID 37586242)
- [Air Pollutants results in increased abundance of [Acrolein co-treated with methacrylaldehyde co-treated with alpha-pinene co-treated with Ozone]] which results in decreased expression of CCNG2 mRNA (PMID 32699268)
- [Air Pollutants results in increased abundance of Particulate Matter] which results in decreased expression of CCNH mRNA (PMID 37586242)
- [Air Pollutants results in increased abundance of [Acrolein co-treated with methacrylaldehyde co-treated with alpha-pinene co-treated with Ozone]] which results in increased oxidation of CCNI mRNA (PMID 32699268)
- [Air Pollutants results in increased abundance of Particulate Matter] which results in increased expression of CCNI mRNA (PMID 38200189)
- [Air Pollutants results in increased abundance of Particulate Matter] which results in increased expression of CCNJ mRNA (PMID 38156290)
- [Air Pollutants results in increased abundance of [Acrolein co-treated with methacrylaldehyde co-treated with alpha-pinene co-treated with Ozone]] which results in increased oxidation of CCNJL mRNA (PMID 32699268)
- [Air Pollutants results in increased abundance of Particulate Matter] which results in increased expression of CCNK mRNA (PMID 37586242)
- [Air Pollutants results in increased abundance of [Acrolein co-treated with methacrylaldehyde co-treated with alpha-pinene co-treated with Ozone]] which results in decreased expression of CCNL1 mRNA (PMID 32699268)
- [Air Pollutants results in increased abundance of Ozone] which affects the expression of CCNL1 mRNA (PMID 35430440)
- [Smoke results in increased abundance of Air Pollutants] which results in increased expression of CCNO mRNA (PMID 38245732)
- [Air Pollutants results in increased abundance of [Acrolein co-treated with methacrylaldehyde co-treated with alpha-pinene co-treated with Ozone]] which results in increased expression of CCNT2 mRNA (PMID 32699268)
- [Air Pollutants results in increased abundance of [Acrolein co-treated with methacrylaldehyde co-treated with alpha-pinene co-treated with Ozone]] which results in increased oxidation of CCNY mRNA (PMID 32699268)
- [Air Pollutants results in increased abundance of [Acrolein co-treated with methacrylaldehyde co-treated with alpha-pinene co-treated with Ozone]] which results in increased oxidation of CCNYL1 mRNA (PMID 32699268)
- [Smoke results in increased abundance of Air Pollutants] which results in increased expression of CCP110 mRNA (PMID 38245732)
- [Air Pollutants results in increased abundance of Particulate Matter analog] which results in increased expression of CCPG1 mRNA (PMID 38156290)
- [Air Pollutants results in increased abundance of Particulate Matter] which results in increased expression of CCPG1 mRNA (PMID 38156290)
- [Smoke results in increased abundance of Air Pollutants] which results in decreased expression of CCPG1 mRNA (PMID 38245732)
- [Air Pollutants results in increased abundance of Ozone] which affects the expression of CCR3 mRNA (PMID 35430440)
- [Air Pollutants results in increased abundance of Ozone] which affects the expression of CCRL2 mRNA (PMID 35430440)
- [Air Pollutants results in increased abundance of Ozone] which affects the expression of CCT3 mRNA (PMID 35430440)
- [Smoke results in increased abundance of Air Pollutants] which results in increased expression of CCT3 mRNA (PMID 38245732)
- [Air Pollutants results in increased abundance of [Acrolein co-treated with methacrylaldehyde co-treated with alpha-pinene co-treated with Ozone]] which results in increased oxidation of CCT6A mRNA (PMID 32699268)
- [Air Pollutants results in increased abundance of Particulate Matter] which results in decreased expression of CCT7 mRNA (PMID 37586242)
- [Smoke results in increased abundance of Air Pollutants] which results in increased expression of CCT7 mRNA (PMID 38245732)
- [Air Pollutants results in increased abundance of Ozone] which affects the expression of CCT8 mRNA (PMID 35430440)
- [Air Pollutants results in increased abundance of [Acrolein co-treated with methacrylaldehyde co-treated with alpha-pinene co-treated with Ozone]] which results in increased oxidation of CCZ1B mRNA (PMID 32699268)
- [Air Pollutants results in increased abundance of Ozone] which affects the expression of CD101 mRNA (PMID 35430440)
- [Air Pollutants results in increased abundance of Particulate Matter] which results in decreased expression of CD109 mRNA (PMID 38156290)
- [Air Pollutants results in increased abundance of Particulate Matter analog] which results in decreased expression of CD109-AS1 mRNA (PMID 38156290)
- [Air Pollutants results in increased abundance of Particulate Matter] which results in decreased expression of CD109-AS1 mRNA (PMID 38156290)
- [Air Pollutants results in increased abundance of Particulate Matter analog] which results in decreased expression of CD14 mRNA (PMID 38156290)
- [Air Pollutants results in increased abundance of Particulate Matter] which results in decreased expression of CD14 mRNA (PMID 38156290, 38200189)
- [Air Pollutants results in increased abundance of Particulate Matter] which results in decreased expression of CD151 mRNA (PMID 38156290)
- [Air Pollutants results in increased abundance of Nitrogen Oxides] which affects the methylation of CD163 gene (PMID 34941772)
- [Air Pollutants results in increased abundance of [Acrolein co-treated with methacrylaldehyde co-treated with alpha-pinene co-treated with Ozone]] which results in decreased expression of CD164 mRNA (PMID 32699268)
- [Air Pollutants results in increased abundance of Particulate Matter analog] which results in decreased expression of CD164L2 mRNA (PMID 38156290)
- [Air Pollutants results in increased abundance of Particulate Matter] which results in decreased expression of CD164L2 mRNA (PMID 38156290)
- [Smoke results in increased abundance of Air Pollutants] which results in increased expression of CD164L2 mRNA (PMID 38245732)
- [Smoke results in increased abundance of Air Pollutants] which results in increased expression of CD177 mRNA (PMID 38245732)
- [Air Pollutants results in increased abundance of Ozone] which results in increased expression of CD1C mRNA (PMID 26035830)
- [Air Pollutants results in increased abundance of Particulate Matter analog] which results in decreased expression of CD1D mRNA (PMID 38156290)
- [Air Pollutants results in increased abundance of Particulate Matter] which results in decreased expression of CD1D mRNA (PMID 38156290)
- [Air Pollutants results in increased abundance of Ozone] which results in increased expression of CD1E mRNA (PMID 26035830)
- [Air Pollutants results in increased abundance of Particulate Matter analog] which results in decreased expression of CD200 mRNA (PMID 38156290)
- [Air Pollutants results in increased abundance of Particulate Matter] which results in decreased expression of CD200 mRNA (PMID 38156290)
- [Air Pollutants results in increased abundance of Particulate Matter] which results in increased expression of CD226 mRNA (PMID 37586242)
- [Air Pollutants results in increased abundance of Particulate Matter analog] which results in decreased expression of CD24 mRNA (PMID 38156290)
- [Air Pollutants results in increased abundance of Particulate Matter] which results in decreased expression of CD24 mRNA (PMID 38156290)
- [Air Pollutants results in increased abundance of Ozone] which affects the expression of CD244 mRNA (PMID 35430440)
- [Air Pollutants results in increased abundance of Particulate Matter analog] which results in increased expression of CD274 mRNA (PMID 38156290)
- [Air Pollutants results in increased abundance of Particulate Matter] which results in increased expression of CD274 mRNA (PMID 38156290)
- [Air Pollutants results in increased abundance of Particulate Matter] which results in decreased expression of CD276 mRNA (PMID 38156290)
- [Air Pollutants results in increased abundance of Ozone] which affects the expression of CD2BP2 mRNA (PMID 35430440)
- [Air Pollutants results in increased abundance of Particulate Matter] which results in decreased expression of CD2BP2 mRNA (PMID 35653832)
- [Air Pollutants results in increased abundance of Ozone] which affects the expression of CD302 mRNA (PMID 35430440)
- [Air Pollutants results in increased abundance of Particulate Matter analog] which results in decreased expression of CD320 mRNA (PMID 38156290)
- [Air Pollutants results in increased abundance of Particulate Matter] which results in decreased expression of CD320 mRNA (PMID 38156290)
- [Smoke results in increased abundance of Air Pollutants] which results in increased expression of CD38 mRNA (PMID 38245732)
- [Air Pollutants results in increased abundance of Particulate Matter] which results in increased expression of CD3G mRNA (PMID 37586242)
- [Air Pollutants results in increased abundance of [Acrolein co-treated with methacrylaldehyde co-treated with alpha-pinene co-treated with Ozone]] which results in increased expression of CD47 mRNA (PMID 32699268)
- [Air Pollutants results in increased abundance of Ozone] which affects the expression of CD47 mRNA (PMID 35430440)
- [Smoke results in increased abundance of Air Pollutants] which results in decreased expression of CD47 mRNA (PMID 38245732)
- [Air Pollutants results in increased abundance of Ozone] which affects the expression of CD52 mRNA (PMID 35430440)
- [Air Pollutants results in increased abundance of Particulate Matter] which results in increased expression of CD52 mRNA (PMID 37586242)
- [Air Pollutants results in increased abundance of Particulate Matter] which results in increased expression of CD55 mRNA (PMID 38156290)
- [Air Pollutants results in increased abundance of Ozone] which affects the expression of CD59 mRNA (PMID 35430440)
- [Air Pollutants results in increased abundance of Particulate Matter] which results in decreased expression of CD59 mRNA (PMID 37586242)
- [Air Pollutants results in increased abundance of Particulate Matter] which affects the methylation of CD6 gene (PMID 35835166)
- [Air Pollutants results in increased abundance of Particulate Matter] which results in decreased expression of CD63 mRNA (PMID 37586242)
- [Air Pollutants results in increased abundance of Ozone] which affects the expression of CD68 mRNA (PMID 35430440)
- [Air Pollutants results in increased abundance of Particulate Matter] which results in decreased expression of CD68 mRNA (PMID 38200189)
- [Air Pollutants results in increased abundance of Particulate Matter] which results in increased expression of CD68 mRNA (PMID 38156290)
- [Smoke results in increased abundance of Air Pollutants] which results in increased expression of CD68 mRNA (PMID 38245732)
- [Air Pollutants results in increased abundance of Particulate Matter] which results in increased expression of CD7 mRNA (PMID 37586242)
- [Air Pollutants results in increased abundance of Nitrogen Dioxide] which results in decreased methylation of CD72 3' UTR (PMID 28843141)
- [Air Pollutants results in increased abundance of Particulate Matter] which results in decreased expression of CD74 mRNA (PMID 38200189)
- [Air Pollutants results in increased abundance of Particulate Matter] which results in increased expression of CD74 mRNA (PMID 37586242)
- [Air Pollutants results in increased abundance of Particulate Matter] which results in increased expression of CD79A mRNA (PMID 37586242)
- [Air Pollutants results in increased abundance of Particulate Matter] which results in increased expression of CD79B mRNA (PMID 37586242)
- [Air Pollutants results in increased abundance of [Acrolein co-treated with methacrylaldehyde co-treated with alpha-pinene co-treated with Ozone]] which results in increased expression of CD81 mRNA (PMID 32699268)
- [Air Pollutants results in increased abundance of Particulate Matter] which affects the methylation of CD81 gene (PMID 29935799)
- [Air Pollutants results in increased abundance of Particulate Matter analog] which results in decreased expression of CD82 mRNA (PMID 38156290)
- [Air Pollutants results in increased abundance of Particulate Matter] which results in decreased expression of CD82 mRNA (PMID 38156290)
- [Air Pollutants results in increased abundance of [Acrolein co-treated with methacrylaldehyde co-treated with alpha-pinene co-treated with Ozone]] which results in increased oxidation of CD83 mRNA (PMID 32699268)
- [Air Pollutants results in increased abundance of Ozone] which affects the expression of CD84 mRNA (PMID 35430440)
- [Air Pollutants results in increased abundance of [Acrolein co-treated with methacrylaldehyde co-treated with alpha-pinene co-treated with Ozone]] which results in increased expression of and results in increased oxidation of CD9 mRNA (PMID 32699268)
- [Air Pollutants results in increased abundance of Particulate Matter] which results in decreased expression of CD9 mRNA (PMID 38156290)
- [Air Pollutants results in increased abundance of Particulate Matter analog] which results in decreased expression of CDA mRNA (PMID 38156290)
- [Air Pollutants results in increased abundance of Particulate Matter] which results in decreased expression of CDA mRNA (PMID 38156290)
- [Air Pollutants results in increased abundance of [Acrolein co-treated with methacrylaldehyde co-treated with alpha-pinene co-treated with Ozone]] which results in decreased expression of CDC123 mRNA (PMID 32699268)
- [Air Pollutants results in increased abundance of Particulate Matter] which results in decreased expression of CDC123 mRNA (PMID 37586242)
- [Air Pollutants results in increased abundance of Ozone] which affects the expression of CDC14A mRNA (PMID 35430440)
- [Air Pollutants results in increased abundance of Particulate Matter] which results in decreased expression of CDC16 mRNA (PMID 37586242)
- [Smoke results in increased abundance of Air Pollutants] which results in increased expression of CDC20 mRNA (PMID 38245732)
- [Smoke results in increased abundance of Air Pollutants] which results in increased expression of CDC20B mRNA (PMID 38245732)
- [Air Pollutants results in increased abundance of Particulate Matter] which results in decreased expression of CDC20P1 mRNA (PMID 38156290)
- [Air Pollutants results in increased abundance of Particulate Matter] which results in decreased expression of CDC23 mRNA (PMID 37586242)
- [Air Pollutants results in increased abundance of Particulate Matter] which results in decreased expression of CDC25B mRNA (PMID 38156290)
- [Air Pollutants results in increased abundance of Particulate Matter] which results in decreased expression of CDC26 mRNA (PMID 37586242)
- [Air Pollutants results in increased abundance of [Acrolein co-treated with methacrylaldehyde co-treated with alpha-pinene co-treated with Ozone]] which results in increased oxidation of CDC34 mRNA (PMID 32699268)
- [Air Pollutants results in increased abundance of Ozone] which affects the expression of CDC34 mRNA (PMID 35430440)
- [Air Pollutants results in increased abundance of Particulate Matter] which results in decreased expression of CDC37L1 mRNA (PMID 37586242)
- [Air Pollutants results in increased abundance of Particulate Matter] which results in decreased expression of CDC37L1-DT mRNA (PMID 38156290)
- [Air Pollutants results in increased abundance of Particulate Matter] which results in decreased expression of CDC40 mRNA (PMID 37586242)
- [Air Pollutants results in increased abundance of Particulate Matter analog] which results in decreased expression of CDC42BPG mRNA (PMID 38156290)
- [Air Pollutants results in increased abundance of Particulate Matter] which results in decreased expression of CDC42BPG mRNA (PMID 38156290)
- [Air Pollutants results in increased abundance of Particulate Matter] which results in increased expression of CDC42BPG mRNA (PMID 37586242)
- [Air Pollutants results in increased abundance of Particulate Matter] which results in increased expression of CDC42EP1 mRNA (PMID 37586242, 38156290)
- [Smoke results in increased abundance of Air Pollutants] which results in decreased expression of CDC42EP1 mRNA (PMID 38245732)
- [Air Pollutants results in increased abundance of Ozone] which affects the expression of CDC42EP2 mRNA (PMID 35430440)
- [Air Pollutants results in increased abundance of Particulate Matter] which results in decreased expression of CDC42EP3 mRNA (PMID 37586242)
- [Air Pollutants results in increased abundance of [Acrolein co-treated with methacrylaldehyde co-treated with alpha-pinene co-treated with Ozone]] which results in increased oxidation of CDC42EP4 mRNA (PMID 32699268)
- [Air Pollutants results in increased abundance of Particulate Matter analog] which results in decreased expression of CDC42EP4 mRNA (PMID 38156290)
- [Air Pollutants results in increased abundance of Particulate Matter] which results in decreased expression of CDC42EP4 mRNA (PMID 38156290)
- [Air Pollutants results in increased abundance of [Acrolein co-treated with methacrylaldehyde co-treated with alpha-pinene co-treated with Ozone]] which results in increased oxidation of CDC45 mRNA (PMID 32699268)
- [Air Pollutants results in increased abundance of Particulate Matter] which results in decreased expression of CDC6 mRNA (PMID 37586242)
- [Air Pollutants results in increased abundance of Particulate Matter] which results in increased expression of CDC6 mRNA (PMID 38156290)
- [Air Pollutants results in increased abundance of Particulate Matter] which results in decreased expression of CDC7 mRNA (PMID 37586242)
- [Air Pollutants results in increased abundance of Particulate Matter] which results in decreased expression of CDC73 mRNA (PMID 37586242)
- [Air Pollutants results in increased abundance of Particulate Matter] which results in decreased expression of CDCA2 mRNA (PMID 37586242)
- [Air Pollutants results in increased abundance of Particulate Matter] which results in decreased expression of CDCA3 mRNA (PMID 37586242, 38156290)
- [Air Pollutants results in increased abundance of Particulate Matter] which results in decreased expression of CDCA4 mRNA (PMID 37586242)
- [Air Pollutants results in increased abundance of [Acrolein co-treated with methacrylaldehyde co-treated with alpha-pinene co-treated with Ozone]] which results in increased oxidation of CDCA7 mRNA (PMID 32699268)
- [Air Pollutants results in increased abundance of Particulate Matter] which results in decreased expression of CDCA7 mRNA (PMID 37586242)
- [Air Pollutants results in increased abundance of [Acrolein co-treated with methacrylaldehyde co-treated with alpha-pinene co-treated with Ozone]] which results in increased oxidation of CDCA7L mRNA (PMID 32699268)
- [Air Pollutants results in increased abundance of Particulate Matter] which results in decreased expression of CDCA7L mRNA (PMID 37586242)
- [Air Pollutants results in increased abundance of Particulate Matter] which results in decreased expression of CDCA8 mRNA (PMID 37586242, 38156290)
- [Air Pollutants results in increased abundance of Particulate Matter] which results in decreased expression of CDCP2 mRNA (PMID 38200189)
- [Air Pollutants results in increased abundance of [Acrolein co-treated with methacrylaldehyde co-treated with alpha-pinene co-treated with Ozone]] which results in increased expression of and results in increased oxidation of CDH1 mRNA (PMID 32699268)
- [Air Pollutants results in increased abundance of Ozone] which results in decreased expression of CDH1 mRNA (PMID 29791759)
- [Air Pollutants results in increased abundance of Ozone] which results in decreased expression of CDH1 protein (PMID 29791759)
- [Air Pollutants results in increased abundance of Particulate Matter] which results in increased expression of CDH1 mRNA (PMID 37586242)
- [Air Pollutants results in increased abundance of Particulate Matter] which results in decreased expression of CDH13 mRNA (PMID 37586242)
- CDH13 intron SNP results in increased susceptibility to [Air Pollutants results in increased abundance of Particulate Matter] (PMID 30476760)
- [Smoke results in increased abundance of Air Pollutants] which results in increased expression of CDH13-AS2 mRNA (PMID 38245732)
- [Air Pollutants results in increased abundance of [Acrolein co-treated with methacrylaldehyde co-treated with alpha-pinene co-treated with Ozone]] which results in increased oxidation of CDH24 mRNA (PMID 32699268)
- [Air Pollutants results in increased abundance of Particulate Matter] which results in decreased expression of CDH24 mRNA (PMID 38156290)
- [Air Pollutants results in increased abundance of Ozone] which affects the expression of CDH26 mRNA (PMID 35430440)
- [Smoke results in increased abundance of Air Pollutants] which results in increased expression of CDH26 mRNA (PMID 38245732)
- [Air Pollutants results in increased abundance of Particulate Matter] which results in increased expression of CDH4 mRNA (PMID 38156290)
- [Air Pollutants results in increased abundance of Particulate Matter] which results in increased expression of CDH5 mRNA (PMID 37586242)
- [Smoke results in increased abundance of Air Pollutants] which results in increased expression of CDHR3 mRNA (PMID 38245732)
- [Smoke results in increased abundance of Air Pollutants] which results in increased expression of CDHR4 mRNA (PMID 38245732)
- [Air Pollutants results in increased abundance of [Acrolein co-treated with methacrylaldehyde co-treated with alpha-pinene co-treated with Ozone]] which results in increased expression of CDIN1 mRNA (PMID 32699268)
- [Smoke results in increased abundance of Air Pollutants] which results in decreased expression of CDIP1 mRNA (PMID 38245732)
- [Air Pollutants results in increased abundance of Ozone] which affects the expression of CDIPT mRNA (PMID 35430440)
- [Air Pollutants results in increased abundance of Particulate Matter] which results in decreased expression of CDIPT mRNA (PMID 37586242)
- [Air Pollutants results in increased abundance of Particulate Matter] which results in decreased expression of CDK1 mRNA (PMID 37586242)
- [Air Pollutants results in increased abundance of Ozone] which affects the expression of CDK13 mRNA (PMID 35430440)
- [Air Pollutants results in increased abundance of Ozone] which affects the expression of CDK14 mRNA (PMID 35430440)
- [Smoke results in increased abundance of Air Pollutants] which results in decreased expression of CDK14 mRNA (PMID 38245732)
- [Air Pollutants results in increased abundance of Ozone] which affects the expression of CDK16 mRNA (PMID 35430440)
- [Air Pollutants results in increased abundance of Particulate Matter analog] which results in decreased expression of CDK18 mRNA (PMID 38156290)
- [Air Pollutants results in increased abundance of Particulate Matter] which results in decreased expression of CDK18 mRNA (PMID 34015297, 38156290)
- [Smoke results in increased abundance of Air Pollutants] which results in increased expression of CDK20 mRNA (PMID 38245732)
- [Air Pollutants results in increased abundance of Particulate Matter] which results in decreased expression of CDK2AP1 mRNA (PMID 37586242)
- [Smoke results in increased abundance of Air Pollutants] which results in increased expression of CDK2AP2 mRNA (PMID 38245732)
- [Air Pollutants results in increased abundance of Particulate Matter] which results in decreased expression of CDK5 mRNA (PMID 38156290)
- [Air Pollutants results in increased abundance of [Acrolein co-treated with methacrylaldehyde co-treated with alpha-pinene co-treated with Ozone]] which results in increased oxidation of CDK5RAP1 mRNA (PMID 32699268)
- [Air Pollutants results in increased abundance of Ozone] which affects the expression of CDK5RAP1 mRNA (PMID 35430440)
- [Air Pollutants results in increased abundance of [Acrolein co-treated with methacrylaldehyde co-treated with alpha-pinene co-treated with Ozone]] which results in increased oxidation of CDK5RAP2 mRNA (PMID 32699268)
- [Air Pollutants results in increased abundance of [Acrolein co-treated with methacrylaldehyde co-treated with alpha-pinene co-treated with Ozone]] which affects the expression of and affects the oxidation of CDK5RAP3 mRNA (PMID 32699268)
- [Air Pollutants results in increased abundance of Ozone] which affects the expression of CDK5RAP3 mRNA (PMID 35430440)
- [Smoke results in increased abundance of Air Pollutants] which results in increased expression of CDK5RAP3 mRNA (PMID 38245732)
- [Air Pollutants results in increased abundance of [Acrolein co-treated with methacrylaldehyde co-treated with alpha-pinene co-treated with Ozone]] which results in decreased expression of CDK6 mRNA (PMID 32699268)
- [Smoke results in increased abundance of Air Pollutants] which results in decreased expression of CDK6 mRNA (PMID 38245732)
- [Air Pollutants results in increased abundance of [Acrolein co-treated with methacrylaldehyde co-treated with alpha-pinene co-treated with Ozone]] which results in decreased expression of CDK8 mRNA (PMID 32699268)
- [Air Pollutants results in increased abundance of Ozone] which affects the expression of CDK9 mRNA (PMID 35430440)
- [Air Pollutants results in increased abundance of [Acrolein co-treated with methacrylaldehyde co-treated with alpha-pinene co-treated with Ozone]] which results in increased oxidation of CDKAL1 mRNA (PMID 32699268)
- [Air Pollutants results in increased abundance of Ozone] which affects the expression of CDKL3 mRNA (PMID 35430440)
- [Air Pollutants results in increased abundance of Particulate Matter analog] which results in increased expression of CDKL3 mRNA (PMID 38156290)
- [Air Pollutants results in increased abundance of Particulate Matter] which results in increased expression of CDKL3 mRNA (PMID 38156290)
- 2-methyl-2H-pyrazole-3-carboxylic acid (2-methyl-4-o-tolylazophenyl)amide inhibits the reaction [[Air Pollutants results in increased abundance of Benzo(a)pyrene] which results in increased expression of CDKN1A mRNA] (PMID 36982514)
- 2-methyl-2H-pyrazole-3-carboxylic acid (2-methyl-4-o-tolylazophenyl)amide inhibits the reaction [[Air Pollutants results in increased abundance of Benzo(a)pyrene] which results in increased expression of CDKN1A protein] (PMID 36982514)
- [Air Pollutants results in increased abundance of [Acrolein co-treated with methacrylaldehyde co-treated with alpha-pinene co-treated with Ozone]] which results in increased oxidation of CDKN1A mRNA (PMID 32699268)
- [Air Pollutants results in increased abundance of [Benzo(a)pyrene co-treated with ceric oxide]] which results in increased expression of CDKN1A mRNA (PMID 36982514)
- [Air Pollutants results in increased abundance of [Benzo(a)pyrene co-treated with ceric oxide]] which results in increased expression of CDKN1A protein (PMID 36982514)
